MetaCyc pathway class: Chlorinated Compound Degradation

ModelSEED biochemistry holds 221 reactions in this class.

Broader classes: Degradation/Utilization/Assimilation

Narrower classes: 2-Chloroacrylate-Degradation; 3 Chlorotoluene Degradation; 3-Chlorobenzoate Degradation; 3-Chlorocatechol Degradation; Carbon Tetrachloride Degradation; Chloroaromatic Compound Degradation; Chlorobenzene Degradation; Chlorobenzoate Degradation; Chlorocatechol Degradation; Chlorotoluene Degradation; Dichlorotoluene Degradation

Pathways whose reactions all fall in this class (44):
- γ-hexachlorocyclohexane degradation (14 reactions)
- 1,2,4,5-tetrachlorobenzene degradation (2 reactions)
- 1,2,4-trichlorobenzene degradation (2 reactions)
- 1,2-dichlorobenzene degradation (2 reactions)
- 1,2-dichloroethane degradation (5 reactions)
- 1,3-dichlorobenzene degradation (2 reactions)
- 1,4-dichlorobenzene degradation (12 reactions)
- 2,4,5-trichlorophenoxyacetate degradation (11 reactions)
- 2,4,6-trichlorophenol degradation (11 reactions)
- 2,4-dichlorophenoxyacetate degradation (2 reactions)
- 2,4-dichlorotoluene degradation (10 reactions)
- 2,5-dichlorotoluene degradation (8 reactions)
- 2-chloroacrylate degradation I (9 reactions)
- 2-chloroacrylate degradation II (2 reactions)
- 2-chlorobenzoate degradation (1 reactions)
- 3,4,6-trichlorocatechol degradation (14 reactions)
- 3,4-dichlorobenzoate degradation (4 reactions)
- 3,4-dichlorotoluene degradation (7 reactions)
- 3,5,6-trichloro-2-pyridinol degradation (2 reactions)
- 3,5-dichlorocatechol degradation (12 reactions)
- 3-chlorobenzoate degradation I (via chlorocatechol) (4 reactions)
- 3-chlorobenzoate degradation II (via protocatechuate) (7 reactions)
- 3-chlorobenzoate degradation III (via gentisate) (2 reactions)
- 3-chlorocatechol degradation I (ortho) (7 reactions)
- 3-chlorocatechol degradation II (ortho) (7 reactions)
- 3-chlorocatechol degradation III (meta pathway) (7 reactions)
- 3-chlorotoluene degradation I (2 reactions)
- 3-chlorotoluene degradation II (4 reactions)
- 4,5-dichlorocatechol degradation (11 reactions)
- 4-chloro-2-methylphenoxyacetate degradation (2 reactions)
- 4-chlorobenzoate degradation (4 reactions)
- 4-chlorocatechol degradation (8 reactions)
- 5-chloro-3-methyl-catechol degradation (5 reactions)
- butachlor degradation (6 reactions)
- carbon tetrachloride degradation I (8 reactions)
- carbon tetrachloride degradation II (9 reactions)
- chlorinated phenols degradation (4 reactions)
- chlorobenzene degradation (2 reactions)
- chlorosalicylate degradation (9 reactions)
- chlorzoxazone degradation (2 reactions)
- linuron degradation (2 reactions)
- pentachlorophenol degradation (14 reactions)
- tetrachloroethene degradation (4 reactions)
- trichloroethene degradation (13 reactions)